Pathway: L-lysine biosynthesis via DAP pathway
Organism: Actinobacillus pleuropneumoniae (Haemophilus pleuropneumoniae)

Class: Amino-acid biosynthesis

Sub-pathway: (S)-tetrahydrodipicolinate from L-aspartate
Step 2 of 4: Aspartate-semialdehyde dehydrogenase, gene asd, UniProt Q44151, EC 1.2.1.11
  L-aspartate 4-semialdehyde + phosphate + NADP(+) = 4-phospho-L-aspartate + NADPH + H(+) [RHEA:24284]

Sub-pathway: LL-2,6-diaminopimelate from (S)-tetrahydrodipicolinate (succinylase route)
Step 1 of 3: 2,3,4,5-tetrahydropyridine-2,6-dicarboxylate N-succinyltransferase, gene dapD, UniProt P41396, EC 2.3.1.117
  (S)-2,3,4,5-tetrahydrodipicolinate + succinyl-CoA + H2O = (S)-2-succinylamino-6-oxoheptanedioate + CoA [RHEA:17325]
  Location: Cytoplasm
  Evidence for the pathway: by sequence model
